Target: CCDC178
Organism: Homo sapiens
Identifier: Q5BJE1
Protein name: Coiled-coil domain-containing protein 178

Regulation collected from pathway and interaction resources:
- AR (Androgen receptor) regulates transcription of CCDC178 [HTRIdb; PMID 20610535]

Intercellular roles and location: intracellular